Possible Homo sapiens genes, matched automatically to the figure's text: CDC42, CD9, ENG, CD44, FGF2, GRN, ALCAM, DLST, MCAM, RELA, METAP2, PTX3, MYOF, PTPN1, NOS3, PROCR, PRKDC, PRKCA, HLA-DRA, HLA-A, HLA-DQA2, CANX, HLA-B, NDUFS2, NPC2, LAMP2, ANPEP, GNG12, STOM, GNB2, CD59, GNB1, CKAP4, S100A11, RAC2, CSTB, RHOA, CTNNB1, RAB10, RAB14, RAB11A, CTNND1

Caption: Main pathways and respective genes found in different treatments of ECs. ClueGo plugin for Cytoscape software was used for the Reactome network pathway analysis. (a,b) Key pathways of down-regulated proteins in ECs upon 3PO exposure for 24 h. (c) Major pathways associated with down-regulated genes in inflammatory condition stimulated by using TNFα, in the presence of 3PO. Significance of the clustering is shown by color code and the size of nodes. Panel b: Green color indicates down-regulation, and red color represents upregulation of proteins.
Paper: Mass Spectrometry-based Label-free Quantitative Proteomics To Study the Effect of 3PO Drug at Cellular Level. Sarath Babu Nukala, et al. ACS Med Chem Lett. 2019 Apr 11;10(4):577-583. PMC6466823, F4
Pathway figure: Main pathways and respective genes found in different treatments of ECs
